RFamide-related peptide 2
KEGG compound C16045
Also called: RFRP-2

[Properties]
  Sequence: Ser Ala Gly Ala Thr Ala Asn Leu Pro Leu Arg Ser
  Type: Peptide
  Organism: Homo sapiens

[Classification]
  Bioactive peptides > Neuropeptides > Other neuropeptides

[Cross-references]
  PubChem: 47205355
  ChEBI: 80267
  NIKKAJI: J2.796.844I
